MNXR131907: glutathione transferase

Reaction: Unknown (MNXM1104963) + chloride (MNXM735978) = 1-chloro-2,4-dinitrobenzene (MNXM1398) + S-methyl glutathione (MNXM81311)
Not balanced or not checked.
Compounds:
- Unknown (MNXM1104963; sabiorkM:7)
- chloride (MNXM735978; chebi:17996), Cl, charge -1, SMILES [Cl-]
- 1-chloro-2,4-dinitrobenzene (MNXM1398; chebi:34718), C6H3ClN2O4, charge 0, SMILES O=[N+]([O-])C1=CC=C(Cl)C([N+](=O)[O-])=C1
- S-methyl glutathione (MNXM81311; chebi:141467), C11H18N3O6S, charge -1, SMILES CSC[C@H](NC(=O)CC[C@H]([NH3+])C(=O)[O-])C(=O)NCC(=O)[O-]
EC numbers: 2.5.1.18 (glutathione transferase)

The same reaction in each source database:
- SABIO-RK 13278: S-Methyl GSH + 1-Chloro-2,4-dinitrobenzene = Unknown + HCl
